4-(beta-D-ribofuranosyl)aminobenzene-5'-phosphate (cpd24823) in ModelSEED biochemistry

formula C11H14NO7P, charge -2, mass 305.0; SMILES Nc1ccc([C@@H]2O[C@H](COP(=O)([O-])[O-])[C@@H](O)[C@H]2O)cc1; InChIKey UKBUHWIOGWAJEO-DBIOUOCHSA-L

Synonyms: (1S)-1-(4-aminophenyl)-1,4-anhydro-5-O-phosphonato-D-ribitol; 4-(5-O-phosphonato-beta-D-ribofuranosyl)aminobenzene(2-); 4-(5-O-phosphonato-beta-D-ribofuranosyl)aniline(2-); 4-(5-phospho-beta-D-ribofuranosyl)aniline; 4-(beta-D-Ribofuranosyl)aniline 5'-phosphate; 4-(beta-D-ribofuranosyl)aminobenzene 5'-phosphate; 4-(beta-D-ribofuranosyl)aniline 5'-phosphate(2-); 4-aminophenyl beta-D-ribofuranoside 5-phosphate(2-)

KEGG C20559; MetaCyc CPD-7652; ChEBI 72778

Formed in:
- H+ + PRPP + ABEE => CO2 + PPi + 4-(beta-D-ribofuranosyl)aminobenzene-5'-phosphate (rxn24636, EC 2.4.2.-, 2.4.2.54)
- 4-(beta-D-ribofuranosyl)-N-succinylaminobenzene 5'-phosphate <=> Fumarate + 4-(beta-D-ribofuranosyl)aminobenzene-5'-phosphate (rxn46469, EC 4.3.2.-)
Consumed in:
- 2-Amino-4-hydroxy-6-hydroxymethyl-7-8-dihydropteridinediphosphate + 4-(beta-D-ribofuranosyl)aminobenzene-5'-phosphate => PPi + 7,8-H2pterin-6-yl-methyl-4-(beta-D-ribofuranosyl)aminobenzene 5'-phosphate (rxn20800, EC 2.5.1.105)
- 4-(beta-D-ribofuranosyl)aminobenzene-5'-phosphate + [1-(2-amino-7-methyl-4-oxo-7,8-dihydro-3H-pteridin-6-yl)]ethyl diphosphate => PPi + [1-(2-amino-7-methyl-4-oxo-7,8-dihydro-3H-pteridin-6-yl)]ethyl-4-(beta-D-ribofuranosyl)aminobenzene 5'-phosphate (rxn46822)